Reaction: O6 antigen x4 undecaprenyl diphosphate (MNXM1093454) + Core oligosaccharide lipid A (MNXM47647) = undecaprenyl diphosphate (MNXM1364680) + O6 antigen x4 core oligosaccharide lipid A (MNXM149143)
Not balanced or not checked.

The same reaction in each source database:
- BiGG: H+ + Undecaprenyl diphosphate + O6 antigen x4 core oligosaccharide lipid A O225H390N2O120P2 = Core oligosaccharide lipid A + O6 antigen x4 undecaprenyl diphosphate C191H330N2O98P2

Names: O6 anitgen x4 ligase periplasm

Source identifiers: BiGG O6A4Lpp
MetaNetX MNXR159819
